Causal activity model. Organism: Homo sapiens.

1. hormone activity, enabled by CALCA [direct assay: PMID 33602864]
   input: CALCRL [PMID 33602864]
   occurs in: extracellular region [PMID 2408883]
   part of: calcitonin gene-related peptide receptor signaling pathway [PMID 33602864]
   directly positively regulates (+) step 3 (CALCRL calcitonin gene-related peptide receptor activity) [direct assay: PMID 32296767]
2. coreceptor activity, enabled by RAMP1 [direct assay: PMID 33602864]
   input: CALCRL [PMID 33602864]
   occurs in: plasma membrane [PMID 9620797]
   part of: calcitonin gene-related peptide receptor signaling pathway (transports or maintains localisation of CALCRL) [PMID 33602864]
   directly positively regulates (+) step 3 (CALCRL calcitonin gene-related peptide receptor activity) [direct assay: PMID 17916776]
3. calcitonin gene-related peptide receptor activity, enabled by CALCRL [direct assay: PMID 33602864, PMID 9620797]
   input: GNAS [PMID 33602864]
   occurs in: plasma membrane [PMID 9620797]
   part of: adenylate cyclase-activating G protein-coupled receptor signaling pathway (part of calcitonin gene-related peptide receptor signaling pathway) [PMID 33602864]
   directly positively regulates (+) step 4 (GNAS G protein activity) [direct assay: PMID 37963465]
4. G protein activity, enabled by GNAS [direct assay: PMID 17110384]
   occurs in: cytoplasmic side of plasma membrane [PMID 12135370]
   part of: adenylate cyclase-activating G protein-coupled receptor signaling pathway [PMID 17110384]
   directly positively regulates (+) step 5 (ADCY6 adenylate cyclase activity) [direct assay: PMID 17110384]
5. adenylate cyclase activity, enabled by ADCY6 [direct assay: PMID 17916776, PMID 23842570]
   output: 3',5'-cyclic AMP [PMID 17916776, PMID 23842570]
   part of: adenylate cyclase-activating G protein-coupled receptor signaling pathway [PMID 17110384]

Gene products: ADCY6, CALCA, CALCRL, GNAS, RAMP1

Model: Signaling by Calcitonin/CGRP mediated by CALCA/CGRP1 ligand activating CALCRL-RAMP1 receptor complex (Human)